Equation: 7-deoxyloganate + reduced [NADPH--hemoprotein reductase] + O2 = loganate + oxidized [NADPH--hemoprotein reductase] + H2O + H(+)
Left side:
- 7-deoxyloganate: CHEBI:76844; formula C16H23O9, charge -1; SMILES C[C@H]1CC[C@@H]2C(C(=O)[O-])=CO[C@@H](O[C@@H]3O[C@H](CO)[C@@H](O)[C@H](O)[C@H]3O)[C@@H]21
- reduced [NADPH--hemoprotein reductase]: GENERIC:11964; reactive part FMNH2 (CHEBI:57618)
- O2 [dioxygen]: CHEBI:15379; formula O2, charge 0; SMILES O=O
Right side:
- loganate: CHEBI:18052; formula C16H23O10, charge -1; SMILES C[C@@H]1[C@H]2[C@H](O[C@@H]3O[C@H](CO)[C@@H](O)[C@H](O)[C@H]3O)OC=C(C(=O)[O-])[C@H]2C[C@@H]1O
- oxidized [NADPH--hemoprotein reductase]: GENERIC:11965; reactive part FMN (CHEBI:58210)
- H2O [water]: CHEBI:15377; formula H2O, charge 0; SMILES O
- H(+) [hydron]: CHEBI:15378; formula H, charge 1; SMILES [H+]
Reaction SMILES (left to right): [H][C@]12[C@H](O[C@@H]3O[C@H](CO)[C@@H](O)[C@H](O)[C@H]3O)OC=C(C(=O)[O-])[C@@]1([H])CC[C@@H]2C.CC1=C(C)C=C2C(=C1)NC1=C(NC(=O)NC1=O)N2C[C@H](O)[C@H](O)[C@H](O)COP(=O)([O-])[O-].O=O>>[H][C@]12[C@H](O[C@@H]3O[C@H](CO)[C@@H](O)[C@H](O)[C@H]3O)OC=C(C(=O)[O-])[C@@]1([H])C[C@H](O)[C@@H]2C.CC1=C(C)C=C2C(=C1)/N=C1/C(=O)[N-]C(=O)N=C1N2C[C@H](O)[C@H](O)[C@H](O)COP(=O)([O-])[O-].[H]O[H].[H+]
Status: approved, chemically balanced.

Enzymes curated in Swiss-Prot (1 proteins, 1 organisms):
- Catharanthus roseus (Madagascar periwinkle) (Vinca rosea): 7DLH (U5NE19; physiological direction left-to-right; experimental; PMID:24103035, PMID:24710322)

Literature: PMID:24710322

Enzyme classification: EC 1.14.14.85, 7-deoxyloganate 7-hydroxylase
Gene Ontology function: GO:0140989 7-deoxyloganate 7-hydroxylase activity
Cross-references: MetaCyc RXN-4521; KEGG R05832
Rhea entry RHEA:57576.
